Pathway: L-proline biosynthesis
Organism: Pongo abelii (Sumatran orangutan) (Pongo pygmaeus abelii)

Class: Amino-acid biosynthesis

Sub-pathway: L-glutamate 5-semialdehyde from L-glutamate
Step 1 of 2: Delta-1-pyrroline-5-carboxylate synthase, gene ALDH18A1, UniProt Q5R4M8, EC 2.7.2.11, 1.2.1.41
  L-glutamate + ATP = L-glutamyl 5-phosphate + ADP [RHEA:14877]
  L-glutamate 5-semialdehyde + phosphate + NADP(+) = L-glutamyl 5-phosphate + NADPH + H(+) [RHEA:19541]
  Location: Mitochondrion matrix
  Function: Bifunctional enzyme that converts glutamate to glutamate 5-semialdehyde, an intermediate in the biosynthesis of proline, ornithine and arginine.
  Evidence for the pathway: by similarity
Step 2 of 2: Delta-1-pyrroline-5-carboxylate synthase, gene ALDH18A1, UniProt Q5R4M8, EC 2.7.2.11, 1.2.1.41
  L-glutamate + ATP = L-glutamyl 5-phosphate + ADP [RHEA:14877]
  L-glutamate 5-semialdehyde + phosphate + NADP(+) = L-glutamyl 5-phosphate + NADPH + H(+) [RHEA:19541]
  Location: Mitochondrion matrix
  Evidence for the pathway: by similarity

Sub-pathway: L-proline from L-glutamate 5-semialdehyde
Step 1 of 1: Pyrroline-5-carboxylate reductase 1, mitochondrial, gene PYCR1, UniProt Q5R9X6, EC 1.5.1.2
  (S)-1-pyrroline-5-carboxylate + NADPH + 2 H(+) => L-proline + NADP(+) [RHEA:14109]
  (S)-1-pyrroline-5-carboxylate + NADH + 2 H(+) => L-proline + NAD(+) [RHEA:14105]
  Location: Mitochondrion
  Function: Oxidoreductase that catalyzes the last step in proline biosynthesis, which corresponds to the reduction of pyrroline-5-carboxylate to L-proline using NAD(P)H. At physiologic concentrations, has higher specific activity in the presence of NADH. Involved in the cellular response to oxidative stress.
Step 1 of 1: Pyrroline-5-carboxylate reductase 2, gene PYCR2, UniProt Q5RAQ3, EC 1.5.1.2
  (S)-1-pyrroline-5-carboxylate + NADPH + 2 H(+) => L-proline + NADP(+) [RHEA:14109]
  (S)-1-pyrroline-5-carboxylate + NADH + 2 H(+) => L-proline + NAD(+) [RHEA:14105]
  Location: Cytoplasm. Mitochondrion
  Function: Oxidoreductase that catalyzes the last step in proline biosynthesis, which corresponds to the reduction of pyrroline-5-carboxylate to L-proline using NAD(P)H. At physiologic concentrations, has higher specific activity in the presence of NADH. Involved in cellular response to oxidative stress. In some cell types, such as erythrocytes, its primary function may be the generation of NADP(+).
